The lectin complement pathway following activation by FCN3 lectin (Human).
Organism: Homo sapiens
Type: Gene Ontology causal activity model
Gene products: C2, C3, C3AR1, C4A, C5, C5AR1, C6, C7, C8A, C8B, C8G, C9, FCN3, MASP1, MASP2

Activities in causal order:
1. pattern recognition receptor activity, enabled by FCN3 [direct assay: PMID 9694814]
   occurs in: symbiont cell surface [PMID 26133042]
   part of: complement activation, lectin pathway [PMID 26133042]
   small-molecule activator (+): carbohydrate derivative (located in symbiont cell surface)
   directly positively regulates (+) step 2 (MASP1 serine-type endopeptidase activity) [direct assay: PMID 9087411]

2. serine-type endopeptidase activity, enabled by MASP1 [direct assay: PMID 23386610]
   input: MASP1 [PMID 23386610]
   occurs in: symbiont cell surface [PMID 22966085]
   part of: zymogen activation (part of complement activation, lectin pathway) [PMID 23386610]
   directly positively regulates (+) step 3 (MASP1 serine-type endopeptidase activity) [direct assay: PMID 23386610]

3. serine-type endopeptidase activity, enabled by MASP1 [direct assay: PMID 22691502]
   input: MASP2 [PMID 22691502]
   occurs in: symbiont cell surface [PMID 22966085]
   part of: zymogen activation (part of complement activation, lectin pathway) [PMID 22691502]
   directly positively regulates (+) step 6 (MASP2 serine-type endopeptidase activity) [direct assay: PMID 22691502]; step 4 (MASP2 serine-type endopeptidase activity) [direct assay: PMID 22691502]

4. serine-type endopeptidase activity, enabled by MASP2 [direct assay: PMID 22691502]
   input: C4A [PMID 22691502]
   occurs in: symbiont cell surface [PMID 22966085]
   part of: protein maturation (part of complement activation, lectin pathway) [PMID 22691502]
   directly positively regulates (+) step 5 (C4A antigen binding) [direct assay: PMID 22691502]

5. antigen binding, enabled by C4A [direct assay: PMID 8538770]
   occurs in: symbiont cell surface [PMID 8538770]
   part of: opsonization (part of complement activation, lectin pathway) [PMID 8538770]
   directly positively regulates (+) step 7 (C2 serine-type endopeptidase activity) [direct assay: PMID 8538770]; step 10 (C2 serine-type endopeptidase activity) [direct assay: PMID 8538770]

6. serine-type endopeptidase activity, enabled by MASP2 [direct assay: PMID 22691502]
   input: C2 [PMID 22691502]
   occurs in: symbiont cell surface [PMID 22966085]
   part of: zymogen activation (part of complement activation, lectin pathway) [PMID 22691502]
   directly positively regulates (+) step 7 (C2 serine-type endopeptidase activity) [direct assay: PMID 22691502]

7. serine-type endopeptidase activity, enabled by C2 [direct assay: PMID 17027507, PMID 6906228]
   input: C3 [PMID 17027507, PMID 6906228]
   occurs in: symbiont cell surface [PMID 6602833]
   part of: protein maturation (part of complement activation, lectin pathway) [PMID 6906228]
   directly positively regulates (+) step 9 (C3 antigen binding) [direct assay: PMID 17027507, PMID 6906228]; step 8 (C3 chemokine activity) [direct assay: PMID 17027507, PMID 6906228]

8. chemokine activity, enabled by C3 [direct assay: PMID 5778786]
   input: C3AR1 [PMID 37852260]
   occurs in: extracellular region [PMID 37852260]
   part of: leukocyte chemotaxis (part of complement activation) [PMID 342601]

9. antigen binding, enabled by C3 [direct assay: PMID 3897448]
   occurs in: symbiont cell surface [PMID 3897448]
   part of: opsonization (part of complement activation, lectin pathway) [PMID 3897448]
   directly positively regulates (+) step 10 (C2 serine-type endopeptidase activity) [direct assay: PMID 3897448]

10. serine-type endopeptidase activity, enabled by C2 [direct assay: PMID 18204047]
   input: C5 [PMID 18204047]
   occurs in: symbiont cell surface [PMID 6602833]
   part of: protein maturation (part of activation of membrane attack complex (part of complement activation, lectin pathway)) [PMID 18204047]
   directly positively regulates (+) step 12 (membrane attack complex wide pore channel activity) [direct assay: PMID 18204047]; step 11 (C5 chemokine activity) [direct assay: PMID 18204047]

11. chemokine activity, enabled by C5 [direct assay: PMID 342601]
   input: C5AR1 [PMID 37852260]
   occurs in: extracellular region [PMID 37852260]
   part of: leukocyte chemotaxis (part of complement activation) [PMID 342601]

12. wide pore channel activity, enabled by membrane attack complex (made of C5, C6, C7, C8A, C8B, C8G, C9) [direct assay: PMID 30552328]
   occurs in: other organism cell membrane [PMID 30552328]
   part of: killing of cells of another organism (part of complement activation) [PMID 30552328]
Other statements:
- symbiont cell surface